Caption: (A) Natural nutrients control the growth or the stress-response state of a cell (reviewed in []). Growth stimulatory molecules are colored green, and growth inhibitory molecules are colored red. Broadly speaking, the presence of natural essential nutrients (e.g., nitrogen, glucose, sulfur, phosphorus) activates the TORC1 pathway. Glucose additionally activates the Ras/PKA pathway, although this activation is transient if essential natural nutrients are incomplete []. For simplicity, we have omitted other input pathways (e.g., in []). TORC1 and Ras/PKA pathways activate cell growth (green box) and inhibit stress response (red box). Conversely, the shortage of a natural nutrient or inhibition of TORC1 (via rapamycin) triggers stress responses, including cell-cycle arrest, autophagy, and oxidative metabolism. Note that the mRNA levels of greater than a quarter of yeast genes are linearly correlated with growth rate, independent of the nature of the nutrient limitation [,]. During slow growth, repressed genes include those involved in ribosome synthesis, translation initiation, and protein and RNA metabolism, whereas induced genes are involved in autophagy, lipid metabolism, and oxidative metabolism (including those annotated to peroxisomes and the peroxisomal matrix) [,,,]. (B) Left: when limited for a natural nutrient, an auxotroph responds properly with muted growth (red box) and survives with high viability. Right: when limited for the auxotrophic nutrient, an auxotroph suffers nutrient–growth dysregulation (orange box). Despite nutrient limitation, cells experience poor cell-cycle arrest, suffer reduced autophagy, and metabolize glucose via fermentation instead of respiration. Consequently, these cells suffer low viability. offers additional discussions. Auxo, auxotroph; Bcy1, bypass of cyclic-AMP requirement protein 1; PKA, protein kinase A; TORC1, target of rapamycin complex 1.
Paper: Metabolic excretion associated with nutrient–growth dysregulation promotes the rapid evolution of an overt metabolic defect. Robin Green, et al. PLoS Biol. 2020 Aug;18(8):e3000757. PMC7470746, F1
Pathway figure: Metabolic excretion associated with nutrient–growth dysregulation promotes the rapid evolution of an overt metabolic defect
